Leep2A Leep2B regulate macropinocytosis; Leep2A and Leep2B regulate macropinocytosis in D. discoideum
Organism: Dictyostelium discoideum
Type: Gene Ontology causal activity model
Testing use of form editor to add GO terms
Gene products: DDB_G0281809, DDB_G0284825, rasB, rasD, rasG

Steps, upstream to downstream:
1. GTPase activator activity, enabled by GTPase activator complex (made of DDB_G0281809, DDB_G0284825) [PMID 38888895]
   occurs in: macropinocytic cup [PMID 38888895]
   part of: macropinocytosis [PMID 38888895]
   directly negatively regulates (-) step 4 (rasD G protein activity) [PMID 38888895]; step 3 (rasB G protein activity) [PMID 38888895]; step 2 (rasG G protein activity) [PMID 38888895]

2. G protein activity, enabled by rasG [PMID 38888895]
   occurs in: macropinocytic cup [PMID 38888895]
   part of: macropinocytosis [PMID 38888895]

3. G protein activity, enabled by rasB [PMID 38888895]
   occurs in: macropinocytic cup [PMID 38888895]
   part of: macropinocytosis [PMID 38888895]

4. G protein activity, enabled by rasD [PMID 38888895]
   occurs in: macropinocytic cup [PMID 38888895]
   part of: macropinocytosis [PMID 38888895]